MNXR207328: reaction in the MetaNetX namespace

Reaction: 5-fluorouracil [side 1] = 5-fluorouracil [side 2]
Mass and charge balanced. Transport between compartments.
Compounds:
- 5-fluorouracil (MNXM1368741; chebi:46345), C4H3FN2O2, charge 0, SMILES O=C1NC=C(F)C(=O)N1

The same reaction in each source database:
- VMH 5FURAt: 5-Fluorouracil [extracellular] => 5-Fluorouracil [cytosol]
- VMH 5FURAtex: 5-Fluorouracil [extracellular] => 5-Fluorouracil [periplasm]
- VMH 5FURAtpp: 5-Fluorouracil [periplasm] => 5-Fluorouracil [cytosol]
- VMH t5FURADH: 5-Fluorouracil [cytosol] => 5-Fluorouracil [extracellular]
